Organism: Bacillus subtilis 168
Source: SubtiWiki

Genes in order:
1. yyzM (BSU_40939): unknown
2. yyaE (BSU_40930): unknown
3. yyaF (BSU_40920): GTP-binding protein/ GTPase
4. rpsF (BSU_40910): ribosomal protein bS6
5. ssbA (BSU_40900): single-strand DNA-binding protein
6. rpsR (BSU_40890): ribosomal protein S18 (bS18)

Operon: yyzM to rpsR operon
